lipopolysaccharide, E coli O55-B5
Didelphidae, Comparative Toxicogenomics Database, MeSH C482199

Lipopolysaccharide, E coli O55-B5 results in increased expression of mRNA:
- NOS2 (PMID 11730361)

Interactions in context:
- pimagedine inhibits the reaction [lipopolysaccharide, E coli O55-B5 results in increased expression of NOS2 mRNA] (PMID 11730361)
